A KEGG ortholog group

Functional classification
KEGG Orthology (KO) > Not Included in Pathway or Brite > Poorly characterized > General function prediction only

Name of this ortholog: SlyX protein
KEGG ortholog K03745
Symbol: slyX

Genes in model organisms
Escherichia coli K-12 MG1655: slyX
Pseudomonas aeruginosa PAO1: PA0960

Cross-references
COG: COG2900
